Organism: Homo sapiens

Regulation collected from pathway and interaction resources:
- AR (Androgen receptor) regulates transcription of [this gene product] [HTRIdb; PMID 20610535]
- FOXP3 (Forkhead box protein P3) regulates transcription of [this gene product] [HTRIdb; PMID 20554955]
- hsa-miR-200a-3p targets the mRNA of [this gene product] [miRTarBase; PMID 23784775]
- Small molecules without a cited paper, each acts on [this gene product]: 60750 [CancerDrugsDB]
- Binding partners, no direction known: CBLB [HuRI, IntAct; PMID 25416956, 32296183]; DAZAP2 [HuRI, IntAct; PMID 25416956, 32296183]; DOC2A [HINT, HuRI, IntAct, Lit-BM-17; PMID 33961781, 24722188, 32296183, 26186194]; RCHY1 [HINT, HuRI, IntAct; PMID 33961781, 25416956, 32296183]; [this gene product] [HINT, HuRI, IntAct; PMID 28759203, 38252624, 25416956, 32296183]; UBC [HINT, SPIKE; PMID 15159412, 16429130, 17599067, 28190767]; VPS37B [HuRI, IntAct; PMID 25416956, 32296183]

Intercellular roles and location: intracellular
NetPath pathways: Epidermal growth factor receptor (EGFR); T Cell Receptor (TCR)

Target: UBASH3B
Identifier: Q8TF42
Protein name: Ubiquitin-associated and SH3 domain-containing protein B